Prpf4 (MGI:MGI:1917302)
Organism: Mus musculus
Type: Gene Ontology causal activity model

Annotated activities:
- Prpf4 acts causally upstream of or within mRNA splicing, via spliceosome [sequence orthology: GO_REF:0000008]
Other statements:
- Prpf4 (part of U4/U6 x U5 tri-snRNP complex) [sequence orthology: GO_REF:0000008]